# mmu-miR-202-5p

Organism: Mus musculus
Source: miRTarBase
Content: experimentally tested microRNA to target interactions; genes are those of the organism named

Repressed targets with strong evidence (1):
- Dmrtb1 (DMRT-like family B with proline-rich C-terminal, 1): Luciferase reporter assay, Western blotting, qRT-PCR, Immunoprecipitaion (IP), Immunohistochemistry (IHC), RNA-seq, Immunofluorescence, Flow cytometry (site AUGUUAUAUAGGAG); PMID 34807998

Weak evidence from HITS-CLIP, PMID 21258322 (2):
Gon7, Moap1

Weak evidence from HITS-CLIP, PMID 23142080 (1):
Dlgap1

Weak evidence from HITS-CLIP, PMID 23597149 (1):
Irgq

Weak evidence from HITS-CLIP, PMID 25083871 (3):
Fkbp9, Onecut2, Slc17a8
